Organism: Mus musculus
Source: iPTMnet
Note: the organism is that of the substrates

Substrates (phosphorylation sites) (1):
- Hdac9 (histone deacetylase 9): S240 (UniProt); PMID 15546868

Enzyme: DYRK1B
